Reaction: 3 a ubiquinone + protoporphyrinogen IX = 3 a ubiquinol + protoporphyrin IX
Not balanced or not checked.
Compounds:
- a ubiquinone (MNXM1088977; rheaP:9565)
- protoporphyrinogen IX (MNXM351; chebi:57307), C34H38N4O4, charge -2, SMILES C=CC1=C2CC3=C(C)C(C=C)=C(CC4=C(C)C(CCC(=O)[O-])=C(CC5=C(CCC(=O)[O-])C(C)=C(CC(=C1C)N2)N5)N4)N3
- a ubiquinol (MNXM1088978; rheaP:9566)
- protoporphyrin IX (MNXM1364476; chebi:57306), C34H32N4O4, charge -2, SMILES C=CC1=C(C)C2=N/C1=C\C1=C(C)C(CCC(=O)[O-])=C(/C=C3\N=C(/C=C4\N/C(=C\2)C(C=C)=C4C)C(C)=C3CCC(=O)[O-])N1

The same reaction in each source database:
- Rhea: protoporphyrinogen IX + 3 a ubiquinone = protoporphyrin IX + 3 a ubiquinol

Names: protoporphyrinogen IX dehydrogenase (quinone)
EC numbers: 1.3.5.3 (protoporphyrinogen IX dehydrogenase (quinone))
Source identifiers: Rhea 63936
MetaNetX MNXR194166
